Organism: Rattus norvegicus
Source: PhosphoSitePlus regulatory sites

Modified sites with a known effect (1):
- S147 phosphorylation: REGTRVQsVEQIREV | domain 2-Hacid_dh; 2-Hacid_dh_C | function: molecular association, regulation; intracellular localization | process: neural plasticity; endocytosis, induced | protein binding: PLD1 (induced); 14-3-3 gamma (induced); BSN (disrupted) | PMID 22366688; 32075774

Protein: Ctbp1 (C-terminal binding protein 1)
Protein type: Cell cycle regulation; EC 1.1.1.-; Nuclear receptor co-regulator; Oxidoreductase; Transcription, coactivator/corepressor
UniProt: Q9Z2F5
